Organism: Helicobacter hepaticus (strain ATCC 51449 / 3B1)

Sub-pathway: 3-deoxy-D-manno-octulosonate from D-ribulose 5-phosphate
Step 2 of 3: 2-dehydro-3-deoxyphosphooctonate aldolase, gene kdsA (HH_0039), UniProt Q7VK53, EC 2.5.1.55
  D-arabinose 5-phosphate + phosphoenolpyruvate + H2O = 3-deoxy-alpha-D-manno-2-octulosonate-8-phosphate + phosphate [RHEA:14053]
  Location: Cytoplasm
  Evidence for the pathway: by sequence model

Pathway: 3-deoxy-D-manno-octulosonate biosynthesis (carbohydrate biosynthesis) in Helicobacter hepaticus (strain ATCC 51449 / 3B1).
